Pathway figure: Schematic illustration of the experimental setup
Paper: Nanosecond pulsed electric fields enhanced chondrogenic potential of mesenchymal stem cells via JNK/CREB-STAT3 signaling pathway. Tong Ning, et al. Stem Cell Res Ther. 2019;10:45. PMC6346554, F1
